Phosphatidylglycerophosphatase A (pgpA, b0418, UniProt P18200) (part 2 of 3)

Organism: Escherichia coli K-12 MG1655

Pathways:
phospholipid biosynthesis CL(14:0/16:1(9Z)/14:0/19:0cycv8c) (PW001041); phospholipid biosynthesis CL(14:0/16:1(9Z)/18:1(9Z)/14:0) (PW001042); phospholipid biosynthesis CL(14:0/16:1(9Z)/19:0cycv8c/14:0) (PW001043); phospholipid biosynthesis CL(14:0/18:1(9Z)/14:0/14:0) (PW001044); phospholipid biosynthesis CL(14:0/18:1(9Z)/14:0/17:0cycw7c) (PW001045); phospholipid biosynthesis CL(14:0/18:1(9Z)/14:0/18:1(9Z)) (PW001046); phospholipid biosynthesis CL(14:0/18:1(9Z)/14:0/19:0cycv8c) (PW001047); phospholipid biosynthesis CL(14:0/18:1(9Z)/17:0cycw7c/14:0) (PW001048); phospholipid biosynthesis CL(14:0/18:1(9Z)/19:0cycv8c/14:0) (PW001049); phospholipid biosynthesis CL(14:0/19:0cycv8c/14:0/17:0cycw7c) (PW001050); phospholipid biosynthesis CL(14:0/19:0cycv8c/14:0/19:0cycv8c) (PW001051); phospholipid biosynthesis CL(14:0/19:0cycv8c/17:0cycw7c/14:0) (PW001052); phospholipid biosynthesis CL(15:0cyclo/14:0/14:0/17:0cycw7c) (PW001053); phospholipid biosynthesis CL(15:0cyclo/14:0/16:1(9Z)/16:1(9Z)) (PW001054); phospholipid biosynthesis CL(15:0cyclo/14:0/17:0cycw7c/14:0) (PW001055); phospholipid biosynthesis CL(15:0cyclo/14:0/17:0cycw7c/17:0cycw7c) (PW001056); phospholipid biosynthesis CL(15:0cyclo/14:0/18:1(9Z)/18:1(9Z)) (PW001057); phospholipid biosynthesis CL(15:0cyclo/14:0/19:0cycv8c/19:0cycv8c) (PW001058); phospholipid biosynthesis CL(15:0cyclo/15:0cyclo/14:0/16:0) (PW001059); phospholipid biosynthesis CL(15:0cyclo/15:0cyclo/14:0/16:1(9Z)) (PW001060); phospholipid biosynthesis CL(15:0cyclo/15:0cyclo/14:0/18:1(9Z)) (PW001061); phospholipid biosynthesis CL(15:0cyclo/15:0cyclo/14:0/19:0cycv8c) (PW001062); phospholipid biosynthesis CL(15:0cyclo/15:0cyclo/16:0/14:0) (PW001066); phospholipid biosynthesis CL(15:0cyclo/15:0cyclo/16:0/16:1(9Z)) (PW001063); phospholipid biosynthesis CL(15:0cyclo/15:0cyclo/16:0/17:0cycw7c) (PW001067); phospholipid biosynthesis CL(15:0cyclo/15:0cyclo/16:0/18:1(9Z)) (PW001069); phospholipid biosynthesis CL(15:0cyclo/15:0cyclo/16:0/19:0cycv8c) (PW001070); phospholipid biosynthesis CL(15:0cyclo/15:0cyclo/16:1(9Z)/14:0) (PW001071); phospholipid biosynthesis CL(15:0cyclo/15:0cyclo/16:1(9Z)/16:0) (PW001072); phospholipid biosynthesis CL(15:0cyclo/15:0cyclo/16:1(9Z)/16:1(9Z)) (PW001068); phospholipid biosynthesis CL(15:0cyclo/15:0cyclo/16:1(9Z)/17:0cycw7c) (PW001073); phospholipid biosynthesis CL(15:0cyclo/15:0cyclo/16:1(9Z)/18:1(9Z)) (PW001074); phospholipid biosynthesis CL(15:0cyclo/15:0cyclo/16:1(9Z)/19:0cycv8c) (PW001075); phospholipid biosynthesis CL(15:0cyclo/15:0cyclo/17:0cycw7c/16:0) (PW001076); phospholipid biosynthesis CL(15:0cyclo/15:0cyclo/17:0cycw7c/16:1(9Z)) (PW001077); phospholipid biosynthesis CL(15:0cyclo/15:0cyclo/17:0cycw7c/17:0cycw7c) (PW001078); phospholipid biosynthesis CL(15:0cyclo/15:0cyclo/17:0cycw7c/18:1(9Z)) (PW001079); phospholipid biosynthesis CL(15:0cyclo/15:0cyclo/17:0cycw7c/19:0cycv8c) (PW001080); phospholipid biosynthesis CL(15:0cyclo/15:0cyclo/18:1(9Z)/14:0) (PW001081); phospholipid biosynthesis CL(15:0cyclo/15:0cyclo/18:1(9Z)/16:1(9Z)) (PW001083); phospholipid biosynthesis CL(15:0cyclo/15:0cyclo/18:1(9Z)/17:0cycw7c) (PW001084); phospholipid biosynthesis CL(15:0cyclo/15:0cyclo/18:1(9Z)/18:1(9Z)) (PW001085); phospholipid biosynthesis CL(15:0cyclo/15:0cyclo/18:1(9Z)/19:0cycv8c) (PW001086); phospholipid biosynthesis CL(15:0cyclo/15:0cyclo/19:0cycv8c/14:0) (PW001087); phospholipid biosynthesis CL(15:0cyclo/15:0cyclo/19:0cycv8c/15:0cyclo) (PW001088); phospholipid biosynthesis CL(15:0cyclo/15:0cyclo/19:0cycv8c/16:0) (PW001089); phospholipid biosynthesis CL(15:0cyclo/15:0cyclo/19:0cycv8c/16:1(9Z)) (PW001090); phospholipid biosynthesis CL(15:0cyclo/15:0cyclo/19:0cycv8c/17:0cycw7c) (PW001091); phospholipid biosynthesis CL(15:0cyclo/15:0cyclo/19:0cycv8c/18:1(9Z)) (PW001092); phospholipid biosynthesis CL(15:0cyclo/15:0cyclo/19:0cycv8c/19:0cycv8c) (PW001093); phospholipid biosynthesis CL(15:0cyclo/16:0/14:0/15:0cyclo) (PW001094); phospholipid biosynthesis CL(15:0cyclo/16:0/15:0cyclo/14:0) (PW001095); phospholipid biosynthesis CL(15:0cyclo/16:0/15:0cyclo/16:1(9Z)) (PW001096); phospholipid biosynthesis CL(15:0cyclo/16:0/15:0cyclo/17:0cycw7c) (PW001097); phospholipid biosynthesis CL(15:0cyclo/16:0/15:0cyclo/18:1(9Z)) (PW001098); phospholipid biosynthesis CL(15:0cyclo/16:0/15:0cyclo/19:0cycv8c) (PW001099); phospholipid biosynthesis CL(15:0cyclo/16:0/16:0/16:0) (PW001100); phospholipid biosynthesis CL(15:0cyclo/16:0/16:0/16:1(9Z)) (PW001102); phospholipid biosynthesis CL(15:0cyclo/16:0/16:0/17:0cycw7c) (PW001103); phospholipid biosynthesis CL(15:0cyclo/16:0/16:0/18:1(9Z)) (PW001104); phospholipid biosynthesis CL(15:0cyclo/16:0/16:0/19:0cycv8c) (PW001105); phospholipid biosynthesis CL(15:0cyclo/16:0/16:1(9Z)/15:0cyclo) (PW001107); phospholipid biosynthesis CL(15:0cyclo/16:0/16:1(9Z)/16:0) (PW001106); phospholipid biosynthesis CL(15:0cyclo/16:0/16:1(9Z)/16:1(9Z)) (PW001108); phospholipid biosynthesis CL(15:0cyclo/16:0/17:0cycw7c/15:0cyclo) (PW001101); phospholipid biosynthesis CL(15:0cyclo/16:0/17:0cycw7c/16:0) (PW001109); phospholipid biosynthesis CL(15:0cyclo/16:0/17:0cycw7c/17:0cycw7c) (PW001110); phospholipid biosynthesis CL(15:0cyclo/16:0/18:1(9Z)/15:0cyclo) (PW001111); phospholipid biosynthesis CL(15:0cyclo/16:0/18:1(9Z)/16:0) (PW001112); phospholipid biosynthesis CL(15:0cyclo/16:0/18:1(9Z)/18:1(9Z)) (PW001113); phospholipid biosynthesis CL(15:0cyclo/16:0/19:0cycv8c/16:0) (PW001115); phospholipid biosynthesis CL(15:0cyclo/16:0/19:0cycv8c/19:0cycv8c) (PW001116); phospholipid biosynthesis CL(15:0cyclo/16:1(9Z)/14:0/15:0cyclo) (PW001117); phospholipid biosynthesis CL(15:0cyclo/16:1(9Z)/14:0/16:1(9Z)) (PW001118); phospholipid biosynthesis CL(15:0cyclo/16:1(9Z)/15:0cyclo/14:0) (PW001119); phospholipid biosynthesis CL(15:0cyclo/16:1(9Z)/15:0cyclo/16:1(9Z)) (PW001120); phospholipid biosynthesis CL(15:0cyclo/16:1(9Z)/15:0cyclo/17:0cycw7c) (PW001121); phospholipid biosynthesis CL(15:0cyclo/16:1(9Z)/15:0cyclo/18:1(9Z)) (PW001122); phospholipid biosynthesis CL(15:0cyclo/16:1(9Z)/15:0cyclo/19:0cycv8c) (PW001123); phospholipid biosynthesis CL(15:0cyclo/16:1(9Z)/16:0/16:0) (PW001124); phospholipid biosynthesis CL(15:0cyclo/16:1(9Z)/16:0/16:1(9Z)) (PW001125); phospholipid biosynthesis CL(15:0cyclo/16:1(9Z)/16:1(9Z)/14:0) (PW001126); phospholipid biosynthesis CL(15:0cyclo/16:1(9Z)/16:1(9Z)/15:0cyclo) (PW001127); phospholipid biosynthesis CL(15:0cyclo/16:1(9Z)/16:1(9Z)/16:0) (PW001128); phospholipid biosynthesis CL(15:0cyclo/16:1(9Z)/16:1(9Z)/16:1(9Z)) (PW001129); phospholipid biosynthesis CL(15:0cyclo/16:1(9Z)/16:1(9Z)/17:0cycw7c) (PW001130); phospholipid biosynthesis CL(15:0cyclo/16:1(9Z)/16:1(9Z)/18:1(9Z)) (PW001131); phospholipid biosynthesis CL(15:0cyclo/16:1(9Z)/16:1(9Z)/19:0cycv8c) (PW001132); phospholipid biosynthesis CL(15:0cyclo/16:1(9Z)/17:0cycw7c/15:0cyclo) (PW001133); phospholipid biosynthesis CL(15:0cyclo/16:1(9Z)/17:0cycw7c/16:1(9Z)) (PW001134); phospholipid biosynthesis CL(15:0cyclo/16:1(9Z)/17:0cycw7c/17:0cycw7c) (PW001135); phospholipid biosynthesis CL(15:0cyclo/16:1(9Z)/18:1(9Z)/15:0cyclo) (PW001136); phospholipid biosynthesis CL(15:0cyclo/16:1(9Z)/18:1(9Z)/16:1(9Z)) (PW001137); phospholipid biosynthesis CL(15:0cyclo/16:1(9Z)/18:1(9Z)/18:1(9Z)) (PW001138); phospholipid biosynthesis CL(15:0cyclo/16:1(9Z)/19:0cycv8c/15:0cyclo) (PW001139); phospholipid biosynthesis CL(15:0cyclo/16:1(9Z)/19:0cycv8c/16:1(9Z)) (PW001140); phospholipid biosynthesis CL(15:0cyclo/16:1(9Z)/19:0cycv8c/19:0cycv8c) (PW001141); phospholipid biosynthesis CL(15:0cyclo/17:0cycw7c/14:0/14:0) (PW001142); phospholipid biosynthesis CL(15:0cyclo/17:0cycw7c/14:0/17:0cycw7c) (PW001143); phospholipid biosynthesis CL(15:0cyclo/17:0cycw7c/15:0cyclo/17:0cycw7c) (PW001144); phospholipid biosynthesis CL(15:0cyclo/17:0cycw7c/16:0/16:0) (PW001145); phospholipid biosynthesis CL(15:0cyclo/17:0cycw7c/16:0/17:0cycw7c) (PW001146); phospholipid biosynthesis CL(15:0cyclo/17:0cycw7c/16:1(9Z)/16:1(9Z)) (PW001147); phospholipid biosynthesis CL(15:0cyclo/17:0cycw7c/16:1(9Z)/17:0cycw7c) (PW001148); phospholipid biosynthesis CL(15:0cyclo/17:0cycw7c/17:0cycw7c)/16:0) (PW001151); phospholipid biosynthesis CL(15:0cyclo/17:0cycw7c/17:0cycw7c/14:0) (PW001149); phospholipid biosynthesis CL(15:0cyclo/17:0cycw7c/17:0cycw7c/15:0cyclo) (PW001150); phospholipid biosynthesis CL(15:0cyclo/17:0cycw7c/17:0cycw7c/16:1(9Z)) (PW001152); phospholipid biosynthesis CL(15:0cyclo/17:0cycw7c/17:0cycw7c/17:0cycw7c) (PW001153); phospholipid biosynthesis CL(15:0cyclo/17:0cycw7c/17:0cycw7c/18:1(9Z)) (PW001154); phospholipid biosynthesis CL(15:0cyclo/17:0cycw7c/17:0cycw7c/19:0cycv8c) (PW001155); phospholipid biosynthesis CL(15:0cyclo/17:0cycw7c/18:1(9Z)/17:0cycw7c) (PW001156); phospholipid biosynthesis CL(15:0cyclo/17:0cycw7c/18:1(9Z)/18:1(9Z)) (PW001157); phospholipid biosynthesis CL(15:0cyclo/17:0cycw7c/19:0cycv8c/17:0cycw7c) (PW001158); phospholipid biosynthesis CL(15:0cyclo/18:1(9Z)/14:0/15:0cyclo) (PW001159); phospholipid biosynthesis CL(15:0cyclo/18:1(9Z)/14:0/18:1(9Z)) (PW001160); phospholipid biosynthesis CL(15:0cyclo/18:1(9Z)/15:0cyclo/14:0) (PW001161); phospholipid biosynthesis CL(15:0cyclo/18:1(9Z)/15:0cyclo/17:0cycw7c) (PW001162); phospholipid biosynthesis CL(15:0cyclo/18:1(9Z)/15:0cyclo/18:1(9Z)) (PW001163); phospholipid biosynthesis CL(15:0cyclo/18:1(9Z)/15:0cyclo/19:0cycv8c) (PW001164); phospholipid biosynthesis CL(15:0cyclo/18:1(9Z)/16:0/16:0) (PW001165); phospholipid biosynthesis CL(15:0cyclo/18:1(9Z)/16:0/18:1(9Z)) (PW001166); phospholipid biosynthesis CL(15:0cyclo/18:1(9Z)/16:1(9Z)/16:1(9Z)) (PW001167); phospholipid biosynthesis CL(15:0cyclo/18:1(9Z)/16:1(9Z)/18:1(9Z)) (PW001168); phospholipid biosynthesis CL(15:0cyclo/18:1(9Z)/17:0cycw7c/15:0cyclo) (PW001169); phospholipid biosynthesis CL(15:0cyclo/18:1(9Z)/17:0cycw7c/17:0cycw7c) (PW001170); phospholipid biosynthesis CL(15:0cyclo/18:1(9Z)/17:0cycw7c/18:1(9Z)) (PW001171); phospholipid biosynthesis CL(15:0cyclo/18:1(9Z)/18:1(9Z)/14:0) (PW001172); phospholipid biosynthesis CL(15:0cyclo/18:1(9Z)/18:1(9Z)/15:0cyclo) (PW001173); phospholipid biosynthesis CL(15:0cyclo/18:1(9Z)/18:1(9Z)/16:0) (PW001174); phospholipid biosynthesis CL(15:0cyclo/18:1(9Z)/18:1(9Z)/16:1(9Z)) (PW001175); phospholipid biosynthesis CL(15:0cyclo/18:1(9Z)/18:1(9Z)/17:0cycw7c) (PW001176); phospholipid biosynthesis CL(15:0cyclo/18:1(9Z)/18:1(9Z)/18:1(9Z)) (PW001177); phospholipid biosynthesis CL(15:0cyclo/18:1(9Z)/18:1(9Z)/19:0cycv8c) (PW001178); phospholipid biosynthesis CL(15:0cyclo/18:1(9Z)/19:0cycv8c/15:0cyclo) (PW001179); phospholipid biosynthesis CL(15:0cyclo/18:1(9Z)/19:0cycv8c/18:1(9Z)) (PW001180); phospholipid biosynthesis CL(15:0cyclo/19:0cycv8c/14:0/15:0cyclo) (PW001182); phospholipid biosynthesis CL(15:0cyclo/19:0cycv8c/14:0/19:0cycv8c) (PW001183); phospholipid biosynthesis CL(15:0cyclo/19:0cycv8c/15:0cyclo/14:0) (PW001184); phospholipid biosynthesis CL(15:0cyclo/19:0cycv8c/15:0cyclo/17:0cycw7c) (PW001187); phospholipid biosynthesis CL(15:0cyclo/19:0cycv8c/15:0cyclo/19:0cycv8c) (PW001188); phospholipid biosynthesis CL(15:0cyclo/19:0cycv8c/16:0/16:0) (PW001189); phospholipid biosynthesis CL(15:0cyclo/19:0cycv8c/16:0/19:0cycv8c) (PW001190); phospholipid biosynthesis CL(15:0cyclo/19:0cycv8c/16:1(9Z)/16:1(9Z)) (PW001191); phospholipid biosynthesis CL(15:0cyclo/19:0cycv8c/16:1(9Z)/19:0cycv8c) (PW001192); phospholipid biosynthesis CL(15:0cyclo/19:0cycv8c/17:0cycw7c/15:0cyclo) (PW001193); phospholipid biosynthesis CL(15:0cyclo/19:0cycv8c/17:0cycw7c/17:0cycw7c) (PW001195); phospholipid biosynthesis CL(15:0cyclo/19:0cycv8c/18:1(9Z)/18:1(9Z)) (PW001196); phospholipid biosynthesis CL(15:0cyclo/19:0cycv8c/18:1(9Z)/19:0cycv8c) (PW001197); phospholipid biosynthesis CL(15:0cyclo/19:0cycv8c/19:0cycv8c/14:0) (PW001198); phospholipid biosynthesis CL(15:0cyclo/19:0cycv8c/19:0cycv8c/15:0cyclo) (PW001199); phospholipid biosynthesis CL(15:0cyclo/19:0cycv8c/19:0cycv8c/16:0) (PW001200); phospholipid biosynthesis CL(15:0cyclo/19:0cycv8c/19:0cycv8c/16:1(9Z)) (PW001201); phospholipid biosynthesis CL(15:0cyclo/19:0cycv8c/19:0cycv8c/18:1(9Z)) (PW001202); phospholipid biosynthesis CL(15:0cyclo/19:0cycv8c/19:0cycv8c/19:0cycv8c) (PW001203); phospholipid biosynthesis CL(16:0/14:0/14:0/14:0) (PW001204); phospholipid biosynthesis CL(16:0/14:0/14:0/16:0) (PW001205); phospholipid biosynthesis CL(16:0/14:0/14:0/16:1(9Z)) (PW001206); phospholipid biosynthesis CL(16:0/14:0/14:0/18:1(9Z)) (PW001207); phospholipid biosynthesis CL(16:0/14:0/14:0/19:0cycv8c) (PW001208); phospholipid biosynthesis CL(16:0/14:0/16:0/14:0) (PW001209); phospholipid biosynthesis CL(16:0/14:0/16:1(9Z)/14:0) (PW001213); phospholipid biosynthesis CL(16:0/14:0/16:1(9Z)/16:1(9Z)) (PW001214); phospholipid biosynthesis CL(16:0/14:0/17:0cycw7c/17:0cycw7c) (PW001215); phospholipid biosynthesis CL(16:0/14:0/18:1(9Z)/14:0) (PW001216); phospholipid biosynthesis CL(16:0/14:0/18:1(9Z)/18:1(9Z)) (PW001217); phospholipid biosynthesis CL(16:0/14:0/19:0cycv8c/14:0) (PW001218); phospholipid biosynthesis CL(16:0/14:0/19:0cycv8c/19:0cycv8c) (PW001219); phospholipid biosynthesis CL(16:0/15:0cyclo/14:0/15:0cyclo) (PW001220); phospholipid biosynthesis CL(16:0/15:0cyclo/15:0cyclo/14:0) (PW001221); phospholipid biosynthesis CL(16:0/15:0cyclo/15:0cyclo/16:1(9Z)) (PW001222); phospholipid biosynthesis CL(16:0/15:0cyclo/15:0cyclo/17:0cycw7c) (PW001223); phospholipid biosynthesis CL(16:0/15:0cyclo/15:0cyclo/18:1(9Z)) (PW001224); phospholipid biosynthesis CL(16:0/15:0cyclo/15:0cyclo/19:0cycv8c) (PW001225); phospholipid biosynthesis CL(16:0/15:0cyclo/16:0/16:0) (PW001226); phospholipid biosynthesis CL(16:0/15:0cyclo/16:0/16:1(9Z)) (PW001227); phospholipid biosynthesis CL(16:0/15:0cyclo/16:0/17:0cycw7c) (PW001228); phospholipid biosynthesis CL(16:0/15:0cyclo/16:0/18:1(9Z)) (PW001229); phospholipid biosynthesis CL(16:0/15:0cyclo/16:0/19:0cycv8c) (PW001230); phospholipid biosynthesis CL(16:0/15:0cyclo/16:1(9Z)/15:0cyclo) (PW001231); phospholipid biosynthesis CL(16:0/15:0cyclo/16:1(9Z)/16:0) (PW001232); phospholipid biosynthesis CL(16:0/15:0cyclo/16:1(9Z)/16:1(9Z)) (PW001235); phospholipid biosynthesis CL(16:0/15:0cyclo/17:0cycw7c/15:0cyclo) (PW001236); phospholipid biosynthesis CL(16:0/15:0cyclo/17:0cycw7c/16:0) (PW001237); phospholipid biosynthesis CL(16:0/15:0cyclo/17:0cycw7c/17:0cycw7c) (PW001238); phospholipid biosynthesis CL(16:0/15:0cyclo/18:1(9Z)/15:0cyclo) (PW001239); phospholipid biosynthesis CL(16:0/15:0cyclo/18:1(9Z)/16:0) (PW001242); phospholipid biosynthesis CL(16:0/15:0cyclo/18:1(9Z)/18:1(9Z)) (PW001243); phospholipid biosynthesis CL(16:0/15:0cyclo/19:0cycv8c/15:0cyclo) (PW001245); phospholipid biosynthesis CL(16:0/15:0cyclo/19:0cycv8c/16:0) (PW001246); phospholipid biosynthesis CL(16:0/15:0cyclo/19:0cycv8c/19:0cycv8c) (PW001247); phospholipid biosynthesis CL(16:0/16:0/14:0/14:0) (PW001250); phospholipid biosynthesis CL(16:0/16:0/14:0/16:1(9Z)) (PW001252); phospholipid biosynthesis CL(16:0/16:0/14:0/17:0cycw7c) (PW001254); phospholipid biosynthesis CL(16:0/16:0/14:0/18:1(9Z)) (PW001255); phospholipid biosynthesis CL(16:0/16:0/14:0/19:0cycv8c) (PW001256); phospholipid biosynthesis CL(16:0/16:0/16:0/17:0cycw7c) (PW001257); phospholipid biosynthesis CL(16:0/16:0/16:0/18:1(9Z)) (PW001258); phospholipid biosynthesis CL(16:0/16:0/16:0/19:0cycv8c) (PW001259); phospholipid biosynthesis CL(16:0/16:0/16:1(9Z)/14:0) (PW001260); phospholipid biosynthesis CL(16:0/16:0/16:1(9Z)/15:0cyclo) (PW001261); phospholipid biosynthesis CL(16:0/16:0/16:1(9Z)/16:0) (PW001264); phospholipid biosynthesis CL(16:0/16:0/16:1(9Z)/16:1(9Z)) (PW001265); phospholipid biosynthesis CL(16:0/16:0/16:1(9Z)/17:0cycw7c) (PW001267); phospholipid biosynthesis CL(16:0/16:0/16:1(9Z)/18:1(9Z)) (PW001268); phospholipid biosynthesis CL(16:0/16:0/16:1(9Z)/19:0cycv8c) (PW001269); phospholipid biosynthesis CL(16:0/16:0/17:0cycw7c/14:0) (PW001270); phospholipid biosynthesis CL(16:0/16:0/17:0cycw7c/15:0cyclo) (PW001271); phospholipid biosynthesis CL(16:0/16:0/17:0cycw7c/16:0) (PW001272); phospholipid biosynthesis CL(16:0/16:0/17:0cycw7c/16:1(9Z)) (PW001273); phospholipid biosynthesis CL(16:0/16:0/17:0cycw7c/17:0cycw7c) (PW001274); phospholipid biosynthesis CL(16:0/16:0/17:0cycw7c/18:1(9Z)) (PW001277); phospholipid biosynthesis CL(16:0/16:0/17:0cycw7c/19:0cycv8c) (PW001278); phospholipid biosynthesis CL(16:0/16:0/18:1(9Z)/14:0) (PW001266); phospholipid biosynthesis CL(16:0/16:0/18:1(9Z)/15:0cyclo) (PW001279); phospholipid biosynthesis CL(16:0/16:0/18:1(9Z)/16:0) (PW001280); phospholipid biosynthesis CL(16:0/16:0/18:1(9Z)/16:1(9Z)) (PW001281); phospholipid biosynthesis CL(16:0/16:0/18:1(9Z)/17:0cycw7c) (PW001282); phospholipid biosynthesis CL(16:0/16:0/18:1(9Z)/18:1(9Z)) (PW001283); phospholipid biosynthesis CL(16:0/16:0/18:1(9Z)/19:0cycv8c) (PW001284); phospholipid biosynthesis CL(16:0/16:0/19:0cycv8c/14:0) (PW001285); phospholipid biosynthesis CL(16:0/16:0/19:0cycv8c/15:0cyclo) (PW001286); phospholipid biosynthesis CL(16:0/16:0/19:0cycv8c/16:0) (PW001287); phospholipid biosynthesis CL(16:0/16:0/19:0cycv8c/16:1(9Z)) (PW001288); phospholipid biosynthesis CL(16:0/16:0/19:0cycv8c/17:0cycw7c) (PW001289); phospholipid biosynthesis CL(16:0/16:0/19:0cycv8c/18:1(9Z)) (PW001290); phospholipid biosynthesis CL(16:0/16:1(9Z)/14:0/14:0) (PW001293); phospholipid biosynthesis CL(16:0/16:1(9Z)/14:0/16:0) (PW001294); phospholipid biosynthesis CL(16:0/16:1(9Z)/14:0/16:1(9Z)) (PW001295); phospholipid biosynthesis CL(16:0/16:1(9Z)/16:0/14:0) (PW001296); phospholipid biosynthesis CL(16:0/16:1(9Z)/16:0/16:1(9Z)) (PW001297); phospholipid biosynthesis CL(16:0/16:1(9Z)/16:0/17:0cycw7c) (PW001303); phospholipid biosynthesis CL(16:0/16:1(9Z)/16:0/18:1(9Z)) (PW001305); phospholipid biosynthesis CL(16:0/16:1(9Z)/16:0/19:0cycv8c) (PW001306); phospholipid biosynthesis CL(16:0/16:1(9Z)/16:1(9Z)/14:0) (PW001307); phospholipid biosynthesis CL(16:0/16:1(9Z)/16:1(9Z)/16:0) (PW001308); phospholipid biosynthesis CL(16:0/16:1(9Z)/16:1(9Z)/16:1(9Z)) (PW001311); phospholipid biosynthesis CL(16:0/16:1(9Z)/16:1(9Z)/17:0cycw7c) (PW001312); phospholipid biosynthesis CL(16:0/16:1(9Z)/16:1(9Z)/18:1(9Z)) (PW001313); phospholipid biosynthesis CL(16:0/16:1(9Z)/17:0cycw7c/16:0) (PW001315)